TCF7L2 (transcription factor 7-like 2 (T-cell specific, HMG-box))
Signalling relations curated in SPIKE. Organism: Homo sapiens.

- Member of: LEF/TCFs (family)
- Upstream: CTBP1 inhibits (-) TCF7L2 by physical interaction. TCF4 is one of the synonimes for TCF7L2!! [Valenta 2003, PMID 12711682]
- Upstream: SENP2 inhibits (-) TCF7L2 by desumoylation [Shitashige 2008, PMID 18439914] [Yamamoto 2003, PMID 12727872]
- Upstream: RANBP2 activates (+) TCF7L2 by sumoylation [Shitashige 2008, PMID 18439914] [Yamamoto 2003, PMID 12727872]
- Upstream: PIAS4 activates (+) TCF7L2 by sumoylation. Note: TCF4 (GeneID: 6925) and TCF7L2 (GeneID: 6934) loci share the TCF4 symbol/alias in common. TCF4 is a widely used alternative name for T-cell-specific transcription factor 4 (TCF7L2) conflicting with the official symbol for transcription factor 4 (TCF4).

But see also J Immunol 2004;173;6189-6199 - I t seems that the efect is not high [Yamamoto 2003, PMID 12727872]
- Interacts with: DAXX (Y2H) [PMID 17145710]; HIC1 [PMID 16724116]; PSEN1 (Y2H) [PMID 17145710]; PIAS4 (IP) [PMID 12727872]; XRCC6 (Y2H) [PMID 17145710]; CTNNB1 (Y2H) [PMID 16442529, 17143293, 17145710]; XRCC5 (Y2H) [PMID 17145710]; JUP (Y2H) [PMID 17145710]; PARP1 (Y2H) [PMID 17145710]